hsa-miR-4452
Homo sapiens, DIANA-TarBase

Experimentally supported targets (71):
ABCA5 ADNP AKAP11 AMY2B ARLN BACE2 CALD1 CCNY CD44 CDC50A CENPC CEP350 CFTR CHFR CLNS1A CLPTM1 CLU CPLANE1 CUZD1 CXCL12 ENPP5 FAM114A1 FAR1 FFAR4 FNBP4
H2BC21 HSD17B12 JAKMIP1 KDM3B LPGAT1 LPP MATR3 METTL14 MYCBP2 MYO1B NCOA1 NCOA6 NEMF NRIP1 ODR4 PARP14 PATJ PAX6 PFKFB2 PRRC2B RASAL2 SAR1B SEMA6D SIN3B SLC9A7
SMG7 SNRNP27 SPPL2A SRP54 SWT1 TARDBP TTC39C WAPL WDFY3 YWHAQ ZNF208 ZNF266 ZNF317 ZNF66 ZNF678 ZNF681 ZNF721 ZNF728 ZNF730 ZNF761 ZNHIT6
